LRRC28: pathway-derived functional interactions
Reactome functional interaction network. Organism: Homo sapiens.

LRRC28 is acted on by [expression control] ZBTB33.